SCH 23390 (part 2 of 2)
Rattus norvegicus, Comparative Toxicogenomics Database, MeSH C534628

- [Methamphetamine co-treated with SCH 23390] results in decreased expression of IDNK mRNA (PMID 19564919)
- [Methamphetamine co-treated with SCH 23390] results in increased expression of IL1A mRNA (PMID 19564919)
- [Methamphetamine co-treated with SCH 23390] affects the expression of IMPG1 mRNA (PMID 19564919)
- [Methamphetamine co-treated with SCH 23390] results in increased expression of IQCF1 mRNA (PMID 19564919)
- [Methamphetamine co-treated with SCH 23390] results in increased expression of IRS3 mRNA (PMID 19564919)
- [Methamphetamine co-treated with SCH 23390] results in decreased expression of JAML mRNA (PMID 19564919)
- [Methamphetamine co-treated with SCH 23390] results in increased expression of JUNB mRNA (PMID 19564919)
- SCH 23390 inhibits the reaction [Dextroamphetamine results in increased expression of JUNB mRNA] (PMID 1347779)
- SCH 23390 inhibits the reaction [Reserpine promotes the reaction [Dextroamphetamine results in increased expression of JUNB mRNA]] (PMID 1347779)
- [Methamphetamine co-treated with SCH 23390] results in decreased expression of KIF15 mRNA (PMID 19564919)
- [Methamphetamine co-treated with SCH 23390] results in increased expression of KLHL15 mRNA (PMID 19564919)
- [Methamphetamine co-treated with SCH 23390] results in decreased expression of KRT7 mRNA (PMID 19564919)
- [Methamphetamine co-treated with SCH 23390] results in decreased expression of L3MBTL1 mRNA (PMID 19564919)
- [Methamphetamine co-treated with SCH 23390] results in decreased expression of LGALS9 mRNA (PMID 19564919)
- [Methamphetamine co-treated with SCH 23390] results in decreased expression of LRRC28 mRNA (PMID 19564919)
- [Methamphetamine co-treated with SCH 23390] results in decreased expression of LTBP1 mRNA (PMID 19564919)
- [Methamphetamine co-treated with SCH 23390] results in decreased expression of LTC4S mRNA (PMID 19564919)
- [Methamphetamine co-treated with SCH 23390] results in decreased expression of LTK mRNA (PMID 19564919)
- [Methamphetamine co-treated with SCH 23390] results in decreased expression of LURAP1 mRNA (PMID 19564919)
- [Methamphetamine co-treated with SCH 23390] results in decreased expression of LYRM9 mRNA (PMID 19564919)
- [Methamphetamine co-treated with SCH 23390] results in increased expression of MAFF mRNA (PMID 19564919)
- SCH 23390 inhibits the reaction [Methamphetamine results in increased expression of MANF mRNA] (PMID 19564919)
- [Methamphetamine co-treated with SCH 23390] affects the expression of MASTL mRNA (PMID 19564919)
- [Methamphetamine co-treated with SCH 23390] results in increased expression of MC4R mRNA (PMID 19564919)
- [Methamphetamine co-treated with SCH 23390] results in decreased expression of MCM8 mRNA (PMID 19564919)
- [Methamphetamine co-treated with SCH 23390] results in decreased expression of MFSD10 mRNA (PMID 19564919)
- [Methamphetamine co-treated with SCH 23390] results in decreased expression of MN1 mRNA (PMID 19564919)
- [Methamphetamine co-treated with SCH 23390] results in decreased expression of MPG mRNA (PMID 19564919)
- [Methamphetamine co-treated with SCH 23390] results in decreased expression of MUS81 mRNA (PMID 19564919)
- [Methamphetamine co-treated with SCH 23390] affects the expression of MYLK mRNA (PMID 19564919)
- [Methamphetamine co-treated with SCH 23390] results in increased expression of NAB2 mRNA (PMID 19564919)
- [Methamphetamine co-treated with SCH 23390] results in decreased expression of NDST3 mRNA (PMID 19564919)
- [Methamphetamine co-treated with SCH 23390] results in decreased expression of NEURL2 mRNA (PMID 19564919)
- SCH 23390 inhibits the reaction [Methamphetamine affects the localization of NFATC3 protein] (PMID 15644446)
- [Methamphetamine co-treated with SCH 23390] results in decreased expression of NFATC4 mRNA (PMID 19564919)
- SCH 23390 inhibits the reaction [Methamphetamine affects the localization of NFATC4 protein] (PMID 15644446)
- SCH 23390 inhibits the reaction [Methamphetamine affects the localization of NFE2L2 protein] (PMID 19564919)
- SCH 23390 inhibits the reaction [Methamphetamine results in increased expression of NFE2L2 mRNA] (PMID 19564919)
- [Methamphetamine co-treated with SCH 23390] results in increased expression of NFIL3 mRNA (PMID 19564919)
- SCH 23390 inhibits the reaction [Cocaine results in increased activity of NFKBIA protein] (PMID 19183502)
- [Methamphetamine co-treated with SCH 23390] affects the expression of NKX2-6 mRNA (PMID 19564919)
- [Methamphetamine co-treated with SCH 23390] results in decreased expression of NKX6-2 mRNA (PMID 19564919)
- [Methamphetamine co-treated with SCH 23390] results in decreased expression of NOTUM mRNA (PMID 19564919)
- [Methamphetamine co-treated with SCH 23390] results in increased expression of NPAS4 mRNA (PMID 19564919)
- [Methamphetamine co-treated with SCH 23390] results in increased expression of NPTX2 mRNA (PMID 19564919)
- [Prazosin co-treated with SCH 23390] inhibits the reaction [Phenylpropanolamine results in decreased expression of NPY protein] (PMID 21989786)
- [Methamphetamine co-treated with SCH 23390] results in increased expression of NR4A2 mRNA (PMID 19564919)
- [Methamphetamine co-treated with SCH 23390] results in increased expression of NR4A3 mRNA (PMID 19564919)
- [Methamphetamine co-treated with SCH 23390] results in decreased expression of NRM mRNA (PMID 19564919)
- [Methamphetamine co-treated with SCH 23390] results in increased expression of NUP210L mRNA (PMID 19564919)
- [Methamphetamine co-treated with SCH 23390] results in decreased expression of OBSL1 mRNA (PMID 19564919)
- [Methamphetamine co-treated with SCH 23390] results in decreased expression of OGG1 mRNA (PMID 19564919)
- [Methamphetamine co-treated with SCH 23390] results in decreased expression of OR14J3D mRNA (PMID 19564919)
- [Methamphetamine co-treated with SCH 23390] results in increased expression of OR1O11C mRNA (PMID 19564919)
- [Methamphetamine co-treated with SCH 23390] results in increased expression of OXGR1 mRNA (PMID 19564919)
- [Methamphetamine co-treated with SCH 23390] affects the expression of OXT mRNA (PMID 19564919)
- [Methamphetamine co-treated with SCH 23390] results in increased expression of P4HA1 mRNA (PMID 19564919)
- [Methamphetamine co-treated with SCH 23390] results in increased expression of P4HA2 mRNA (PMID 19564919)
- [Methamphetamine co-treated with SCH 23390] results in decreased expression of PADI6 mRNA (PMID 19564919)
- [Methamphetamine co-treated with SCH 23390] affects the expression of PARD6G mRNA (PMID 19564919)
- [Methamphetamine co-treated with SCH 23390] results in decreased expression of PCLAF mRNA (PMID 19564919)
- [Methamphetamine co-treated with SCH 23390] results in decreased expression of PCSK1 mRNA (PMID 19564919)
- [Methamphetamine co-treated with SCH 23390] results in decreased expression of PDE8A mRNA (PMID 19564919)
- SCH 23390 inhibits the reaction [Methamphetamine results in increased expression of PDIA4 mRNA] (PMID 19564919)
- [Methamphetamine co-treated with SCH 23390] results in increased expression of PDK4 mRNA (PMID 19564919)
- [Methamphetamine co-treated with SCH 23390] results in decreased expression of PEMT mRNA (PMID 19564919)
- [Methamphetamine co-treated with SCH 23390] results in decreased expression of PGAP6 mRNA (PMID 19564919)
- [Methamphetamine co-treated with SCH 23390] results in decreased expression of PIK3R5 mRNA (PMID 19564919)
- [Methamphetamine co-treated with SCH 23390] results in increased expression of PIK3R6 mRNA (PMID 19564919)
- [Methamphetamine co-treated with SCH 23390] results in decreased expression of PITX3 mRNA (PMID 19564919)
- [Methamphetamine co-treated with SCH 23390] results in increased expression of PKP2 mRNA (PMID 19564919)
- [Methamphetamine co-treated with SCH 23390] results in increased expression of PLA1A mRNA (PMID 19564919)
- [Methamphetamine co-treated with SCH 23390] results in increased expression of PLAGL1 mRNA (PMID 19564919)
- [Methamphetamine co-treated with SCH 23390] results in increased expression of PLAT mRNA (PMID 19564919)
- [Methamphetamine co-treated with SCH 23390] results in increased expression of PLEKHF1 mRNA (PMID 19564919)
- [Methamphetamine co-treated with SCH 23390] affects the expression of PMCH mRNA (PMID 19564919)
- [Methamphetamine co-treated with SCH 23390] results in increased expression of PPIP5K2 mRNA (PMID 19564919)
- SCH 23390 inhibits the reaction [Methamphetamine results in increased expression of PPP1R15A mRNA] (PMID 19564919)
- SCH 23390 inhibits the reaction [Methamphetamine results in increased expression of PPP3CA protein] (PMID 15644446)
- SCH 23390 inhibits the reaction [Methamphetamine results in increased expression of PPP3CB protein] (PMID 15644446)
- SCH 23390 inhibits the reaction [Methamphetamine results in increased expression of PPP3R2 protein] (PMID 15644446)
- [Methamphetamine co-treated with SCH 23390] affects the expression of PRG4 mRNA (PMID 19564919)
- [Methamphetamine co-treated with SCH 23390] results in increased expression of PROK2 mRNA (PMID 19564919)
- [Methamphetamine co-treated with SCH 23390] results in decreased expression of PROM1 mRNA (PMID 19564919)
- [Methamphetamine co-treated with SCH 23390] results in decreased expression of PTH1R mRNA (PMID 19564919)
- [Methamphetamine co-treated with SCH 23390] results in decreased expression of PYCARD mRNA (PMID 19564919)
- [Methamphetamine co-treated with SCH 23390] results in decreased expression of RAB3D mRNA (PMID 19564919)
- [Methamphetamine co-treated with SCH 23390] results in decreased expression of RASL11A mRNA (PMID 19564919)
- [Methamphetamine co-treated with SCH 23390] results in decreased expression of RASSF9 mRNA (PMID 19564919)
- [Methamphetamine co-treated with SCH 23390] results in decreased expression of RBM3 mRNA (PMID 19564919)
- [Methamphetamine co-treated with SCH 23390] results in decreased expression of RBM43 mRNA (PMID 19564919)
- SCH 23390 inhibits the reaction [Cocaine results in increased activity of RELA protein] (PMID 19183502)
- [Methamphetamine co-treated with SCH 23390] affects the expression of RGS1 mRNA (PMID 19564919)
- SCH 23390 inhibits the reaction [Amphetamine results in increased expression of RGS2 mRNA] (PMID 10098858)
- Dextroamphetamine promotes the reaction [SCH 23390 results in increased expression of RGS4 mRNA] (PMID 16539683)
- [Methamphetamine co-treated with SCH 23390] results in decreased expression of RHBDF1 mRNA (PMID 19564919)
- [Methamphetamine co-treated with SCH 23390] affects the expression of RHOD mRNA (PMID 19564919)
- [Methamphetamine co-treated with SCH 23390] results in decreased expression of RIGI mRNA (PMID 19564919)
- [Methamphetamine co-treated with SCH 23390] results in increased expression of RIMS2 mRNA (PMID 19564919)
- [Methamphetamine co-treated with SCH 23390] results in decreased expression of RIPPLY2 mRNA (PMID 19564919)
- [Methamphetamine co-treated with SCH 23390] results in increased expression of RNF225 mRNA (PMID 19564919)
- [Methamphetamine co-treated with SCH 23390] results in decreased expression of RPUSD3 mRNA (PMID 19564919)
- [Methamphetamine co-treated with SCH 23390] results in decreased expression of RTP1 mRNA (PMID 19564919)
- [Methamphetamine co-treated with SCH 23390] results in decreased expression of S100A11 mRNA (PMID 19564919)
- [Methamphetamine co-treated with SCH 23390] results in decreased expression of SERPINB9 mRNA (PMID 19564919)
- [Methamphetamine co-treated with SCH 23390] results in increased expression of SERTAD1 mRNA (PMID 19564919)
- [Methamphetamine co-treated with SCH 23390] results in decreased expression of SFRP2 mRNA (PMID 19564919)
- [Methamphetamine co-treated with SCH 23390] results in increased expression of SGK1 mRNA (PMID 19564919)
- [Methamphetamine co-treated with SCH 23390] results in decreased expression of SIGIRR mRNA (PMID 19564919)
- [Methamphetamine co-treated with SCH 23390] results in increased expression of SIK1 mRNA (PMID 19564919)
- [Methamphetamine co-treated with SCH 23390] results in decreased expression of SIX4 mRNA (PMID 19564919)
- [Methamphetamine co-treated with SCH 23390] results in decreased expression of SLC16A11 mRNA (PMID 19564919)
- [Methamphetamine co-treated with SCH 23390] results in decreased expression of SLC16A13 mRNA (PMID 19564919)
- [Methamphetamine co-treated with SCH 23390] results in decreased expression of SLC22A13 mRNA (PMID 19564919)
- [Methamphetamine co-treated with SCH 23390] results in decreased expression of SLC35B2 mRNA (PMID 19564919)
- [Methamphetamine co-treated with SCH 23390] results in decreased expression of SLC38A5 mRNA (PMID 19564919)
- [Methamphetamine co-treated with SCH 23390] results in increased expression of SLC39A12 mRNA (PMID 19564919)
- [Methamphetamine co-treated with SCH 23390] results in decreased expression of SLC40A1 mRNA (PMID 19564919)
- [Methamphetamine co-treated with SCH 23390] results in increased expression of SLC5A3 mRNA (PMID 19564919)
- [Methamphetamine co-treated with SCH 23390] results in decreased expression of SLC66A1 mRNA (PMID 19564919)
- [Methamphetamine co-treated with SCH 23390] results in decreased expression of SLC6A13 mRNA (PMID 19564919)
- [Methamphetamine co-treated with SCH 23390] results in increased expression of SMAD3 mRNA (PMID 19564919)
- SCH 23390 inhibits the reaction [Methamphetamine results in increased expression of SNX27 mRNA alternative form] (PMID 12740601)
- [Methamphetamine co-treated with SCH 23390] results in decreased expression of SOX17 mRNA (PMID 19564919)
- [Methamphetamine co-treated with SCH 23390] results in decreased expression of SOX18 mRNA (PMID 19564919)
- [Methamphetamine co-treated with SCH 23390] results in decreased expression of SPACA9 mRNA (PMID 19564919)
- [Methamphetamine co-treated with SCH 23390] results in decreased expression of SPAG8 mRNA (PMID 19564919)
- [Methamphetamine co-treated with SCH 23390] results in decreased expression of SPATA6L mRNA (PMID 19564919)
- SCH 23390 inhibits the reaction [Methamphetamine results in increased expression of ST13 mRNA] (PMID 19564919)
- [Methamphetamine co-treated with SCH 23390] results in decreased expression of ST8SIA6 mRNA (PMID 19564919)
- [Methamphetamine co-treated with SCH 23390] results in increased expression of STEAP1 mRNA (PMID 19564919)
- [Methamphetamine co-treated with SCH 23390] results in increased expression of SV2C mRNA (PMID 19564919)
- [Methamphetamine co-treated with SCH 23390] results in increased expression of SWT1 mRNA (PMID 19564919)
- [Methamphetamine co-treated with SCH 23390] affects the expression of SYT2 mRNA (PMID 19564919)
- [Methamphetamine co-treated with SCH 23390] results in decreased expression of TAS1R1 mRNA (PMID 19564919)
- [Methamphetamine co-treated with SCH 23390] results in decreased expression of TECTA mRNA (PMID 19564919)
- [Methamphetamine co-treated with SCH 23390] results in increased expression of TENT5A mRNA (PMID 19564919)
- [Methamphetamine co-treated with SCH 23390] results in decreased expression of TERF1 mRNA (PMID 19564919)
- [Methamphetamine co-treated with SCH 23390] results in decreased expression of TIE1 mRNA (PMID 19564919)
- [Methamphetamine co-treated with SCH 23390] results in decreased expression of TLR2 mRNA (PMID 19564919)
- [Methamphetamine co-treated with SCH 23390] results in decreased expression of TMEM123 mRNA (PMID 19564919)
- [Methamphetamine co-treated with SCH 23390] results in decreased expression of TMEM125 mRNA (PMID 19564919)
- [Methamphetamine co-treated with SCH 23390] results in decreased expression of TMEM18 mRNA (PMID 19564919)
- [Methamphetamine co-treated with SCH 23390] results in increased expression of TMEM252 mRNA (PMID 19564919)
- [Methamphetamine co-treated with SCH 23390] results in decreased expression of TMTC3 mRNA (PMID 19564919)
- [Methamphetamine co-treated with SCH 23390] results in increased expression of TSC22D3 mRNA (PMID 19564919)
- [Methamphetamine co-treated with SCH 23390] results in decreased expression of TTK mRNA (PMID 19564919)
- [Methamphetamine co-treated with SCH 23390] results in decreased expression of TTLL9 mRNA (PMID 19564919)
- [Methamphetamine co-treated with SCH 23390] results in increased expression of UBA2 mRNA (PMID 19564919)
- [Methamphetamine co-treated with SCH 23390] results in increased expression of UPP1 mRNA (PMID 19564919)
- [Methamphetamine co-treated with SCH 23390] results in increased expression of USPL1 mRNA (PMID 19564919)
- SCH 23390 inhibits the reaction [Methamphetamine results in increased expression of VEGFA mRNA] (PMID 19564919)
- SCH 23390 inhibits the reaction [Methamphetamine results in increased splicing of XBP1 mRNA] (PMID 19564919)
- [Methamphetamine co-treated with SCH 23390] results in increased expression of YBX1 mRNA (PMID 19564919)
- [Methamphetamine co-treated with SCH 23390] results in increased expression of ZFP189 mRNA (PMID 19564919)
- [Methamphetamine co-treated with SCH 23390] results in decreased expression of ZFP287 mRNA (PMID 19564919)
- [Methamphetamine co-treated with SCH 23390] results in decreased expression of ZFP324 mRNA (PMID 19564919)
- [Methamphetamine co-treated with SCH 23390] results in increased expression of ZFP36 mRNA (PMID 19564919)
- [Methamphetamine co-treated with SCH 23390] results in decreased expression of ZFP688 mRNA (PMID 19564919)
- [Methamphetamine co-treated with SCH 23390] results in increased expression of ZFP949 mRNA (PMID 19564919)
- [Methamphetamine co-treated with SCH 23390] results in decreased expression of ZIC2 mRNA (PMID 19564919)

Effects on cell and tissue processes:
- SCH 23390 inhibits the reaction [Methamphetamine results in increased apoptotic process], in Neurons (PMID 19564919)
- SCH 23390 promotes the reaction [Methamphetamine results in increased dopamine secretion], in Corpus Striatum (PMID 20163290)
- SCH 23390 affects the reaction [2,3,4,5-Tetrahydro-7,8-dihydroxy-1-phenyl-1H-3-benzazepine affects the reaction [ADTN results in decreased excitatory postsynaptic potential]], in Nucleus Accumbens, Neurons, Afferent, Synapses (PMID 8774428)
- SCH 23390 inhibits the reaction [Amphetamine results in decreased excitatory postsynaptic potential], in Nucleus Accumbens, Neurons, Afferent, Synapses (PMID 8774428)
- SCH 23390 inhibits the reaction [Dopamine results in decreased excitatory postsynaptic potential], in Nucleus Accumbens, Neurons, Afferent, Synapses (PMID 8774428)
- SCH 23390 inhibits the reaction [SK&F 81297 inhibits the reaction [Cocaine results in decreased excitatory postsynaptic potential]], in Prefrontal Cortex, Neurons (PMID 18184795)
- SCH 23390 inhibits the reaction [SK&F 81297 results in decreased excitatory postsynaptic potential], in Prefrontal Cortex, Neurons (PMID 18184795)
- SCH 23390 inhibits the reaction [A 68930 affects neuronal signal transduction], in Prefrontal Cortex, Pyramidal Cells (PMID 23468085)
- SCH 23390 inhibits the reaction [pridopidine results in increased neuronal signal transduction], in Prefrontal Cortex, Pyramidal Cells (PMID 23468085)
- [SCH 23390 binds to and results in decreased activity of DRD1 protein] inhibits the reaction [Fenoldopam results in decreased regulation of blood pressure], in Carotid Arteries (PMID 2453748)
- SCH 23390 inhibits the reaction [Fenoldopam results in decreased regulation of blood pressure], in Carotid Arteries (PMID 2453748)
- SCH 23390 inhibits the reaction [Lisdexamfetamine Dimesylate affects regulation of eating behavior] (PMID 26589243)
- SCH 23390 inhibits the reaction [Levodopa results in increased renal sodium excretion], in Urinary Tract (PMID 2116809)
- SCH 23390 affects respiratory system process, in Medulla Oblongata (PMID 19082424)
- SCH 23390 inhibits the reaction [A 68930 affects respiratory system process], in Medulla Oblongata (PMID 19082424)
- SCH 23390 promotes the reaction [Methamphetamine results in increased serotonin secretion], in Corpus Striatum (PMID 20163290)
